Inositol hexakisphosphate kinase 3 (gene IHPK3, UniProt Q5TAQ4, HMDBP09442); also called SubName: Inositol hexaphosphate kinase 3, SubName: Inositol hexaphosphate kinase 3, isoform CRA_a

Organism: Homo sapiens
Type: enzyme
General function: Involved in inositol trisphosphate 3-kinase activity
Domains: IPK (PF03770)

Associated metabolites
Adenosine triphosphate; ADP; myo-Inositol hexakisphosphate

Gene Ontology
Function: inositol trisphosphate 3-kinase activity; inositol trisphosphate kinase activity; inositol or phosphatidylinositol kinase activity; catalytic activity; transferase activity; transferase activity, transferring phosphorus-containing groups; kinase activity

References
PMID 15489334